Ortholog: microRNA 149
KEGG ortholog K17147
Symbol: MIR149

[Functional classification]
- KEGG Orthology (KO) > Brite Hierarchies > Protein families: signaling and cellular processes > Exosome
- KEGG Orthology (KO) > Brite Hierarchies > RNA family > Non-coding RNAs
- Exosome > Exosomal RNA > Exosomal RNA of ovarian cancer cells
- Non-coding RNAs > Small non-coding RNA > Micro RNA

[Genes in model organisms]
- Homo sapiens (human): MIR149
- Mus musculus (house mouse): Mir149
- Rattus norvegicus (rat): Mir149

[References]
- Pan SJ et al. MicroRNA-149 inhibits proliferation and invasion of glioma cells via blockade of AKT1 signaling. Int J Immunopathol Pharmacol 25:871-81 (2012) PMID:23298478
